Text mining of the figure suggests these Homo sapiens genes: LRP6, DKK1, RNF43, APC, CTNNB1, LINC01133, FOXD2-AS1

Caption: LRP6 and WNT/β-catenin pathway alterations in epithelial cancers. (A) In colorectal cancer (CRC), LRP6 overexpression is observed in 61% of malignant tissues isolated from patients. (i) Mutations in the E3 ubiquitin-protein ligase RNF43, (ii) downregulation of the antagonist DKK1 and (iii) overactivation of the RAS/MAPK pathway result in the recruitment of degradation complex components at the membrane and WNT/β-catenin pathway overactivation. (B) In hepatocellular carcinomas (HCCs), LRP6 is overexpressed in 45%–75% of HCC tumours. Downregulation of miR-126-3p, miR-202 and single-nucleotide polymorphism of miR-1269 result in increased LRP6 mRNA stability and protein levels. The long non-coding RNA FOX2-ASI, upregulated in HCC, targets and downregulates DKK1 mRNA (LRP6 inhibitor), thus increasing LRP6 membrane levels. (C) In breast cancers (BCs), LRP6 overexpression is observed in 20%–36% of carcinomas, and β-catenin nuclear accumulation is reported in 40%–60% of cases. (D) In pancreatic ductal adenocarcinoma (PDAC), (i) mutations of RNF43 are observed in 5%–10% of PDAC patients, (ii) down-regulation of miR-454 and (iii) upregulation of LINC01133—a long non-coding RNA which induces DKK1 promoter methylation (decreasing DKK1 expression)—all explain increased LRP6 expression and subsequent increased β-catenin-dependent signaling.
Paper: A Role for the WNT Co-Receptor LRP6 in Pathogenesis and Therapy of Epithelial Cancers. Jennifer Raisch, et al. Cancers (Basel). 2019 Aug;11(8):1162. PMC6721565, F3
Pathway figure: LRP6 and WNT/Beta-catenin pathway alterations in epithelial cancers
